Eicosanoid synthesis pathway
Application of metabolomics part II: Focus on fatty acids and their metabolites in healthy adults. Dimitrios Tsoukalas, et al. Int J Mol Med. 2019 Jan;43(1):233-242. PMC6257830, F1

Eicosanoid synthesis pathway. Lipid mediators are generated from omega-3 and omega-6 polyunsaturated fatty acids (PUFAs) in the lipoxygenase (LOX) and cyclooxygenase (COX) pathways. Conversion of precursor omega-3 and omega-6 PUFAs to their derivatives is facilitated by desaturase and elongase in the presence of cofactors. Pro-inflammatory 4-series leukotrienes, 2-series prostaglandins, and thromboxane A2 are derived from AA, and eicosapentaenoic acid (EPA) derived 3-series prostaglandins, and 5-series leukotrienes have reduced inflammatory properties. Pro-resolving lipoxins derive from AA; resolvins, protectins, and maresins are generated from DHA and EPA.
